Protein lipoylation via endogenous pathway in Shewanella putrefaciens (strain CN-32 / ATCC BAA-453)

Class: Protein modification

Sub-pathway: protein N(6)-(lipoyl)lysine from octanoyl-[acyl-carrier-protein]
Step 1 of 2: Octanoyltransferase, gene lipB (Sputcn32_2875), UniProt A4Y9G1, EC 2.3.1.181
  octanoyl-[ACP] + L-lysyl-[protein] = N(6)-octanoyl-L-lysyl-[protein] + holo-[ACP] + H(+) [RHEA:17665]
  Location: Cytoplasm
  Evidence for the pathway: by sequence model
Step 2 of 2: Lipoyl synthase, gene lipA (Sputcn32_2876), UniProt A4Y9G2, EC 2.8.1.8
  [[Fe-S] cluster scaffold protein carrying a second [4Fe-4S](2+) cluster] + N(6)-octanoyl-L-lysyl-[protein] + 2 oxidized [2Fe-2S]-[ferredoxin] + 2 S-adenosyl-L-methionine + 4 H(+) = [[Fe-S] cluster scaffold protein] + N(6)-[(R)-dihydrolipoyl]-L-lysyl-[protein] + 4 Fe(3+) + 2 hydrogen sulfide + 2 5'-deoxyadenosine + 2 L-methionine + 2 reduced [2Fe-2S]-[ferredoxin] [RHEA:16585]
  Cofactors: [4Fe-4S] cluster
  Location: Cytoplasm
  Function: Catalyzes the radical-mediated insertion of two sulfur atoms into the C-6 and C-8 positions of the octanoyl moiety bound to the lipoyl domains of lipoate-dependent enzymes, thereby converting the octanoylated domains into lipoylated derivatives.
  Evidence for the pathway: by sequence model
